Relations of Homo sapiens LINC00857 in Comparative Toxicogenomics Database, through Pathway Commons

LINC00857 is affected by aristolochic acid A [PMID 33212167]; sodium arsenite [PMID 25879800].